Krit1: innate immunity interactions
Curated in InnateDB. Organism: Mus musculus.

- Krit1 interacts with Ccm2 (physical association). coimmunoprecipitation, embryonic fibroblast cell line, PMID 16037064
- Stat4 interacts with Krit1 (transcriptional regulation; Krit1 dna). chromatin immunoprecipitation array, CD4-positive helper T cell, PMID 19710469